Mechanism for hepatocyte PPARA activation on BA synthesis and transport regulation
Hepatocyte peroxisome proliferator-activated receptor α regulates bile acid synthesis and transport. Cen Xie, et al. Biochim Biophys Acta Mol Cell Biol Lipids. ;1864(10):1396-1411. PMC7423166, Fig. 9

Mechanism for hepatocyte PPARα activation on BA synthesis and transport regulation. PPARα activation within hepatocytes by Wy represses both hepatic BA uptake mediated by NTCP and OATPs and canalicular BA efflux mediated by BSEP, while increases sinusoidal BA efflux by induction of MRP3 and MRP4. The overall effect is elevated circulating BAs. PPARα activation also induces the expression of CYP8B1 which leads to the increased levels of CA and TCA in classic pathway as well as downregulates the expression of CYP27A1 and CYP7B1 in alternative BA synthesis. These changes result in an increased 12α-OH/non-12α-OH BAs ratio. The reduced expression of CYP2C70 decreases the synthesis of FXR antagonist pool consisting of TαMCA and TβMCA. T/G-BA, taurine/glycine-conjugated BA. U-BA, unconjugated BA. S/G-BA, sulfate or glucuronide-conjugated BA. The proteins in red are induced by PPARα activation and the proteins in green are suppressed by PPARα activation. (For interpretation of the references to colour in this figure legend, the reader is referred to the web version of this article.)

Possible Homo sapiens genes, matched automatically to the figure's text: CYP7A1, CYP27A1, OATP1, HSD3B7, CYP7B1, CYP8B1, ABCG5, ABCG8, BAAT, PPARA
